Pathway: L-threonine biosynthesis
Organism: Actinobacillus pleuropneumoniae (Haemophilus pleuropneumoniae)

Class: Amino-acid biosynthesis

Sub-pathway: L-threonine from L-aspartate
Step 2 of 5: Aspartate-semialdehyde dehydrogenase, gene asd, UniProt Q44151, EC 1.2.1.11
  L-aspartate 4-semialdehyde + phosphate + NADP(+) = 4-phospho-L-aspartate + NADPH + H(+) [RHEA:24284]
